One subsystem of Richards2016 - Genome-scale metabolic reconstruction of Methanococcus maripaludis (iMR539) (BioModels BIOMD0000001099), a genome-scale metabolic model of Methanococcus maripaludis: 2 reactions and 1 gene.

1. GMP:pyrophosphate phosphoribosyltransferase, EC 2.4.2.7, 2.4.2.8, 2.4.2.22
   PRPP + Guanine -> PPi + GMP  (cytosol)
   Genes: MMP0145

2. IMP:pyrophosphate phosphoribosyltransferase, EC 2.4.2.8
   PRPP + HYXN -> PPi + IMP  (cytosol)
   Genes: MMP0145

Subsystem: Purine conversions